# 5,6-Dihydroxyindole + CO2 <=> 2-Carboxy-2,3-dihydro-5,6-dihydroxyindole
KEGG reaction R04885

Equation:
5,6-Dihydroxyindole + CO2 <=> 2-Carboxy-2,3-dihydro-5,6-dihydroxyindole

Compounds:
  CO2 (C00011, CO2)
  5,6-Dihydroxyindole (C05578, C8H7NO2)
  2-Carboxy-2,3-dihydro-5,6-dihydroxyindole (C05604, C9H9NO4)

Substrate-product pairs:
  5,6-Dihydroxyindole / 2-Carboxy-2,3-dihydro-5,6-dihydroxyindole (RC01231)

Enzymes:
  (EC 4.1.1.-)
